Inhibition of glutaminolysis in combination with other therapies to improve cancer treatment
Inhibition of glutaminolysis in combination with other therapies to improve cancer treatment. Yao-An Shen, et al. Curr Opin Chem Biol. ;62:64-81. PMC8570367, F2

Emerging combination therapy: Combined blockage of glutaminolysis with inhibition of other pathways.CB-839 or BPTES, small molecule inhibitors of GLS, combined with other drugs, is an emerging cancer treatment strategy. (1) CB-839 combinations: CB-839 combined with cabozantinib, a small molecule inhibitor of growth factor signaling, or with everolimus, an mTOR inhibitor, are currently undergoing clinical trials. In addition, CB-839 synergizes with nivolumab, a human IgG4 monoclonal antibody blocking PD-1, and this combination is also undergoing a Phase II clinical trial. Poly (ADP-ribose) polymerase (PARP) is important for cancer cells to reduce ROS stress and sustain genome integrity. GLS inhibition by, e.g. CB-839 treatment, suppresses the generation of nucleotides and causes replication stress, which may activate PARP-dependent DNA repairs. Treating cancer cells with a combination of CB-839 and PARP inhibitor, such as olaparib, has been shown to achieve synergistic antitumor activity. NAAG has been identified as a glutamine reservoir in cancer cells and is hydrolyzed to generate glutamate and NAA by carboxypeptidase II (GCPII), which can be inhibited by 2-PMPA. Combining 2-PMPA with CB-839 showed a more significant decrease in tumor size compared to treating the tumor with either of these drugs alone. (2) BPTES combination: BPTES combined with metformin, a glucose metabolism inhibitor, results in greater inhibition of tumor growth. The glutaminase II pathway provides cancer cells with a mechanism for bypassing GLS inhibition. Inhibition of both GLS1/2 and the glutaminase II pathway is a novel strategy for treating glutamine-addicted cancers. The effect of each drug or shRNA (highlighted in yellow) is shown in red, metabolites are shown in black, and enzymes are shown in blue boxes.
